Pathway figure: Genetic characterization of a novel Salinicola salarius isolate applied for the bioconversion of agro-industrial wastes into polyhydroxybutyrate
Paper: Genetic characterization of a novel Salinicola salarius isolate applied for the bioconversion of agro-industrial wastes into polyhydroxybutyrate. Shymaa A. Abdelrahman, et al. Microb Cell Fact. 2024;23(NA). PMC10874550, F7
Text mining of the figure suggests these Homo sapiens genes: MAEA, HSD17B8, PHB1, ACACA, GPR3, TRA-TGC7-1, PAEP, PREP, PTPN22, NDUFAB1, CPAT1, MCAT

Caption: Overview of the PHB and MCL-PHA synthetic pathways in Salinicola salarius ES021 strain through EMP pathway, De novo fatty acid synthesis pathway, and fatty acid β-oxidation pathway
